Reaction: 5,6-epoxy-alpha-tocopheryl quinone + H2O2 = 7,8-epoxy-8alpha-hydroperoxytocopherone + H2O
Mass and charge balanced.
Compounds:
- 5,6-epoxy-alpha-tocopheryl quinone (MNXM166522; biggM:CE5838), C29H50O4, charge 0, SMILES CC1=C(CC[C@](C)(O)CCC[C@@H](C)CCC[C@@H](C)CCCC(C)C)C(=O)C2(C)OC2(C)C1=O
- H2O2 (MNXM732620; chebi:16240), H2O2, charge 0, SMILES [H]OO[H]
- 7,8-epoxy-8alpha-hydroperoxytocopherone (MNXM166652; biggM:CE5837), C29H50O5, charge 0, SMILES CC1=C2CCC(C)(CCC[C@@H](C)CCC[C@@H](C)CCCC(C)C)O[C@@]2(OO)C2(C)OC2(C)C1=O
- H2O (WATER; mnx:WATER), H2O, charge 0, SMILES [H]O[H]

The same reaction in each source database:
- BiGG: Hydrogen peroxide + 5,6-epoxy-alpha-tocopheryl quinone = H2O H2O + 7,8-epoxy-8alpha-hydroperoxytocopherone

Names: RE2375

Source identifiers: BiGG RE2375C
MetaNetX MNXR103659
